Pathway: NAD(+) biosynthesis
Organism: Anoxybacillus flavithermus (strain DSM 21510 / WK1)

Class: Cofactor biosynthesis

Sub-pathway: quinolinate from iminoaspartate
Step 1 of 1: Quinolinate synthase, gene nadA (Aflv_0705), UniProt B7GIR9, EC 2.5.1.72
  iminosuccinate + dihydroxyacetone phosphate => quinolinate + phosphate + 2 H2O + H(+) [RHEA:25888]
  Cofactors: [4Fe-4S] cluster
  Location: Cytoplasm
  Evidence for the pathway: by sequence model
